A mathematical model

Component membrane
  values: V = -80.5174 millivolt, R = 8314.47 joule per kilomole kelvin, T = 301 kelvin, F = 96485.3 coulomb per mole, Cm = 1 microF per cm2, stim_start = 0 millisecond, stim_period = 500 millisecond, stim_duration = 1 millisecond, stim_amplitude = 52 microA per microF
  V_c = 3.9e-07
  V_sr = 0.05 * V_c
  A_c = 3e-05
  i_Stim = {-stim_amplitude if time - floor(time / stim_period) * stim_period >= stim_start and time - floor(time / stim_period) * stim_period <= stim_start + stim_duration; otherwise 0}
  d(V)/dtime = -(i_K1 + i_CaT + i_Kr + i_Ks + i_CaL + i_NaK + i_Na + i_b_Na + i_NaCa + i_b_Ca + i_p_Ca + i_Stim)
Component reversal_potentials
  values: P_kna = 0.03
  E_Na = R * T / F * ln(Na_o / Na_i)
  E_K = R * T / F * ln(K_o / K_i)
  E_Ks = R * T / F * ln((K_o + P_kna * Na_o) / (K_i + P_kna * Na_i))
  E_Ca = 0.5 * R * T / F * ln(Ca_o / Ca_i)
Component inward_rectifier_potassium_current
  values: g_K1 = 0.349 milliS per microF
  xK1_inf = 0.02 + 1 / (1 + exp((V + 87.0762) / 13.5048))
  i_K1 = g_K1 * xK1_inf * sqrt(K_o / 4.85) * (V - E_K)
Component rapid_time_dependent_potassium_current
  values: g_Kr = 0.7776 milliS per microF
  i_Kr = g_Kr * sqrt(K_o / 4.85) * Xr1 * Xr2 * (V - E_K)
Component rapid_time_dependent_potassium_current_Xr1_gate
  values: Xr1 = 0
  xr1_inf = 1 / (1 + exp((8.87 - V) / 6.56))
  alpha_xr1 = 690 / (1 + exp((-42 - V) / 10))
  beta_xr1 = 0.09 + 6 / (1 + exp((V + 49) / 11.5))
  tau_xr1 = 1.0798 * alpha_xr1 * beta_xr1
  d(Xr1)/dtime = (xr1_inf - Xr1) / tau_xr1
Component rapid_time_dependent_potassium_current_Xr2_gate
  values: Xr2 = 0.1
  xr2_inf = 1 / (1 + exp((V + 85.0664) / 22.82))
  alpha_xr2 = 65 * exp((-(85 + V)^2) / 700)
  beta_xr2 = 3 + 5 / (1 + exp((V - 5) / 15))
  tau_xr2 = 0.9443 * (alpha_xr2 + beta_xr2)
  d(Xr2)/dtime = (xr2_inf - Xr2) / tau_xr2
Component slow_time_dependent_potassium_current
  values: g_Ks = 0.0648 milliS per microF
  i_Ks = g_Ks * Xs * (V - E_Ks)
Component slow_time_dependent_potassium_current_Xs_gate
  values: Xs = 0
  xs_inf = 1 / (1 + exp((4.9182 - V) / 30))
  alpha_xs = 670 / (1 + exp((-35 - V) / 6))
  beta_xs = 1 / (1 + exp((V - 5) / 21))
  tau_xs = 1 * alpha_xs * beta_xs
  d(Xs)/dtime = (xs_inf - Xs) / tau_xs
Component fast_sodium_current
  values: g_Na = 1 milliS per microF
  i_Na = g_Na * m^3 * h * j * (V - E_Na)
Component fast_sodium_current_m_gate
  values: m = 0
  m_inf = 1 / (1 + exp((-58.5 - V) / 8.025))
  alpha_m = 1 / (1 + exp((-80 - V) / 5))
  beta_m = 1.95 / (1 + exp((V + 45) / 6)) + 0.1 / (1 + exp((V - 60) / 200))
  tau_m = 0.9395 * alpha_m * beta_m
  d(m)/dtime = (m_inf - m) / tau_m
Component fast_sodium_current_h_gate
  values: h = 0.75
  h_inf = 1 / (1 + exp((V + 70.5727) / 7.5))
  alpha_h = {0.057 * exp((-(V + 80)) / 6.8) if V < -40; otherwise 0}
  beta_h = {2.7 * exp(0.079 * V) + 310000 * exp(0.3485 * V) if V < -40; otherwise 0.77 / (0.13 * (1 + exp((V + 10.66) / (-11.1))))}
  tau_h = 3.5 / (alpha_h + beta_h)
  d(h)/dtime = (h_inf - h) / tau_h
Component fast_sodium_current_j_gate
  values: j = 0.75
  j_inf = 1 / (1 + exp((V + 70.5727) / 7.5))
  alpha_j = {((-25428) * exp(0.2444 * (V - 9)) - 6.948e-06 * exp((-0.04391) * (V - 9))) * (V + 28.78) / (1 + exp(0.311 * (V + 70.23))) if V < -31; otherwise 0}
  beta_j = {0.02424 * exp((-0.01052) * (V - 9)) / (1 + exp((-0.1378) * (V + 31.14))) if V < -31; otherwise 0.6 * exp(0.057 * (V - 9)) / (1 + exp((-0.1) * (V + 23)))}
  tau_j = 0.8 / (alpha_j + beta_j)
  d(j)/dtime = (j_inf - j) / tau_j
Component sodium_background_current
  values: g_bna = 0.00038137 milliS per microF
  i_b_Na = g_bna * (V - E_Na)
Component L_type_Ca_current
  values: g_CaL = 0.00023843 cm3 per microF second
  atmp = 2 * V * F / (R * T)
  i_CaL = {g_CaL * dL * fL * fCa * 2 * F * (Ca_i * (1 + atmp) * exp(atmp) - 0.341 * Ca_o) / exp(atmp) if abs(atmp) < 1e-05; otherwise g_CaL * dL * fL * fCa * 2 * F * atmp * (Ca_i * exp(atmp) - 0.341 * Ca_o) / (exp(atmp) - 1)}
Component L_type_Ca_current_dL_gate
  values: dL = 0
  dL_inf = 1 / (1 + exp((-25.0011 - V) / 5.478))
  alpha_d = 2.8 / (1 + exp((-20 - V) / 13)) + 2.93
  beta_d = 1.4 / (1 + exp((V + 5) / 5))
  gamma_d = 3.5 / (1 + exp((-5 - V) / 10))
  tau_dL = 0.756 * (alpha_d * beta_d + gamma_d)
  d(dL)/dtime = (dL_inf - dL) / tau_dL
Component L_type_Ca_current_fL_gate
  values: fL = 1
  fL_inf = 1 / (1 + exp((V + 35.8779) / 4))
  alpha_f = 310.5 * exp((-(V + 38)^2) / 120)
  beta_f = 80 / (1 + exp((8 - V) / 10))
  gamma_f = 20 + 120 / (1 + exp((35 + V) / 10))
  tau_fL = 1 * (alpha_f + beta_f + gamma_f)
  d(fL)/dtime = (fL_inf - fL) / tau_fL
Component L_type_Ca_current_fCa_gate
  values: fCa = 1
  alpha_fCa = 1 / (1 + (Ca_i / 0.000325)^8)
  beta_fCa = 0.1 / (1 + exp((Ca_i - 0.0005) / 0.0001))
  gamma_fCa = 0.2 / (1 + exp((Ca_i - 0.00075) / 0.0008))
  fCa_inf = (alpha_fCa + beta_fCa + gamma_fCa + 0.23) / 1.45
  tau_fCa = 2
  d_fCa = (fCa_inf - fCa) / tau_fCa
  d(fCa)/dtime = {0 if fCa_inf > fCa and V > -60; otherwise d_fCa}
Component calcium_background_current
  values: g_bca = 0.00066387 milliS per microF
  i_b_Ca = g_bca * (V - E_Ca)
Component T_type_Ca_current
  values: g_CaT = 0.066 milliS per microF
  i_CaT = g_CaT * dT * fT * (V - E_Ca)
Component T_type_Ca_current_dT_gate
  values: dT = 0.0026
  dT_inf = 1 / (1 + exp((-(V + 30)) / 8.5))
  tau_dT = 1 / (1.068 * exp((V + 26.3) / 30) + 1.068 * exp((-(V + 26.3)) / 30))
  d(dT)/dtime = (dT_inf - dT) / tau_dT
Component T_type_Ca_current_fT_gate
  values: fT = 0.742
  fT_inf = 1 / (1 + exp((71 + V) / 9))
  tau_fT = 1000 / (15.3 * exp((-(V + 71.7)) / 83.3) + 15 * exp((V + 71.7) / 15.38))
  d(fT)/dtime = (fT_inf - fT) / tau_fT
Component sodium_potassium_pump_current
  values: P_NaK = 4.086 microA per microF, K_mk = 1 millimolar, K_mNa = 40 millimolar
  i_NaK = P_NaK * K_o / (K_o + K_mk) * Na_i / (Na_i + K_mNa) / (1 + 0.1245 * exp((-0.1) * V * F / (R * T)) + 0.0353 * exp((-V) * F / (R * T)))
Component sodium_calcium_exchanger_current
  values: K_NaCa = 1000 microA per microF, K_sat = 0.1, alpha = 2.5, gamma = 0.35, Km_Ca = 1.38 millimolar, Km_Nai = 87.5 millimolar
  i_NaCa = K_NaCa * (exp(gamma * V * F / (R * T)) * Na_i^3 * Ca_o - exp((gamma - 1) * V * F / (R * T)) * Na_o^3 * Ca_i * alpha) / ((Km_Nai^3 + Na_o^3) * (Km_Ca + Ca_o) * (1 + K_sat * exp((gamma - 1) * V * F / (R * T))))
Component calcium_pump_current
  values: g_pCa = 0.0456 microA per microF, K_pCa = 0.0005 millimolar
  i_p_Ca = g_pCa * Ca_i / (Ca_i + K_pCa)
Component calcium_dynamics
  values: Ca_i = 0.0002 millimolar, Ca_o = 1.8 millimolar, Ca_SR = 0.2 millimolar, g = 1, tau_g = 3 millisecond, a_rel = 0.0132 millimolar per millisecond, b_rel = 0.25 millimolar, c_rel = 0.0066 millimolar per millisecond, K_up = 0.00025 millimolar, V_leak = 8e-05 per millisecond, Vmax_up = 0.000425 millimolar per millisecond, Buf_c = 0.19 millimolar, K_buf_c = 0.001 millimolar, Buf_sr = 10 millimolar, K_buf_sr = 0.3 millimolar
  i_rel = (a_rel * Ca_SR^2 / (b_rel^2 + Ca_SR^2) + c_rel) * dL * g
  i_up = Vmax_up / (1 + K_up^2 / Ca_i^2)
  i_leak = V_leak * (Ca_SR - Ca_i)
  g_inf = {1 / (1 + (Ca_i / 0.00035)^6) if Ca_i <= 0.00035; otherwise 1 / (1 + (Ca_i / 0.00035)^16)}
  d_g = (g_inf - g) / tau_g
  d(g)/dtime = {0 if g_inf > g and V > -60; otherwise d_g}
  coefCa_i_bufc = 1 / (1 + Buf_c * K_buf_c / (Ca_i + K_buf_c)^2)
  coefCa_sr_bufsr = 1 / (1 + Buf_sr * K_buf_sr / (Ca_SR + K_buf_sr)^2)
  d(Ca_i)/dtime = coefCa_i_bufc * (i_leak - i_up + i_rel - (i_CaL + i_CaT + i_b_Ca + i_p_Ca - 2 * i_NaCa) / (2 * V_c * F) * Cm * A_c)
  d(Ca_SR)/dtime = coefCa_sr_bufsr * V_c / V_sr * (i_up - i_rel - i_leak)
Component sodium_dynamics
  values: Na_i = 11.6 millimolar, Na_o = 142 millimolar
  d(Na_i)/dtime = (-1) * (i_Na + i_b_Na + 3 * i_NaK + 3 * i_NaCa) * Cm * A_c / (V_c * F)
Component potassium_dynamics
  values: K_i = 109 millimolar, K_o = 4.85 millimolar
  d(K_i)/dtime = (-1) * (i_K1 + i_Kr + i_Ks + i_Stim - 2 * i_NaK) * Cm * A_c / (V_c * F)

This is cestariolo_2025_ventricle (CellML model, repository OrionWiersma/Capstone-ECED4900).

Publication: PMID 14656705

This variant of the model was created by Penny Noble of Oxford University, and represents the parameters given for the epicardial cell variant in Ten Tusscher et al. 2004. A stimulus protocol component has been added to the model to allow simulation of trains of action potentials (JL, 18/06/07). This file is known to run in PCEnv and COR.
Penny's file was modified to allow it to run in PCEnv. This required rearrangement of some differential equations such that the differential was on the left hand side. This modification produces a mathematically equivalent model and the output of the pre-modified model has not been altered in any way.
This variant (02) describes the human cardiac epicardial cell, as defined by ten Tusscher et al. in their 2004 paper.
A stimulus protocol component was added to the model to allow simulation of trains of action potentials. Values for the amplitude (-52 picoA per picoF) and duration (1 ms) of the stimulus were taken from the original single stimulus in the model. The period of 1000 ms is intended to reflect beat period of the human heart, on which this model is based.
electrophysiology ventricular myocyte ventricular myocyte